Pathway figure: Heparin interaction with a receptor on hyperglycemic dividing cells prevents intracellular hyaluronan synthesis and autophagy responses in models of type 1 diabetes
Paper: Heparin interaction with a receptor on hyperglycemic dividing cells prevents intracellular hyaluronan synthesis and autophagy responses in models of type 1 diabetes. Aimin Wang, et al. Matrix Biol. ;48:36-41. PMC9701091, F3
Automatic matches of the figure's words to Homo sapiens gene names (unchecked): PTPN5, ERVK-8, ERVK-10, ERVK-9, ERVK-21, ERVK-18, ERVK-25, ERVK-24, ERVK-19, ARSH, CD44, PITX1

Caption: A. The model, reproduced from [], shows how the cell surface heparan sulfate proteoglycan syndecan on ovarian granulosa cells is catabolized through an endosomal pathway. The modification (red) shows the ability of this pathway to recycle heparan sulfate fragments outside the cell as occurs in kidney mesangial cells [, ]. B. The model, reproduced from [], shows how cell surface hyaluronan is catabolized on many cells.
